Curated chemical-gene interactions, Comparative Toxicogenomics Database
Organism: Cavia porcellus

Interactions in context:
- the compound binds to and results in increased activity of AHR protein (PMID 11673847)

Compound: prostaglandin G2 (MeSH C038291)
